Proposed pathway for the biosynthesis of sterculic acid from oleic  acid ()
Carbocyclic fatty acids in plants: Biochemical and molecular genetic characterization of cyclopropane fatty acid synthesis of Sterculia foetida. Xiaoming Bao, et al. Proc Natl Acad Sci U S A. 2002 May 14;99(10):7172-7177. PMC124547, Figure 1

Proposed pathway for the biosynthesis of sterculic acid from oleic acid ().
